Regulated operon: htpG
Species: Bacillus subtilis 168
Database: DBTBS 4.1

Genes
Genes Synonyms Direction Genome position Function COG ID
htpG yxbB - 4089429..4091309 COG0326O

Operon evidence: Northern blotting (1.9 kb transcript)
Reference: Schulz A, et al. (1997)

Promoters

Binding factor Regulation Location Absolute position Binding seq.(cis-element) Experimental evidence
unknown Positive -10:+17 4091330..4091356 AATAGATGCTGAAAAGGGTTTACATAA Versteeg S, et al. (2003): RG
SigA Promoter -41:+5 4091342..4091387 ATCTAATTGACAATTGTCATCTTATGTGATAAATAGATGCTGAAAA Schulz A, et al. (1997): PE NB

Terminator

Terminator sequence Absolute position Position from stop codon Free energy [kcal/mol] Downstream of
AAAAAGGAATCGTCTCATAAGGAGACGATTCCTTTTTTTATAATGTA
     >>>>>>>>>>>     <<<<<<<<<<<
4089393..4089419
10..36
-21.4
htpG
